Organism: Homo sapiens
Source: UniProt keyword, keyword

Members (5):
1. EGR2, GJB1, MPZ, PMP22, PRX

Category: Dejerine-Sottas syndrome